Oxidative Phosphorylation in an unnamed organism (part 2 of 3)
Subsystem of Jerby2010_Liver_Metabolism (BioModels MODEL1009150002), a genome-scale metabolic model of an unnamed organism. It holds 6 reactions and 117 genes.

(continued) or 4905.1 and 515.3 and 10476.2 and 521.1 and 10632.1 and 518.2 and 9551.2 and 522.3 or 4905.1 and 10476.2 and 521.1 and 516.2 and 515.1 and 10632.1 and 522.5 and 9551.2 or 10632.1 and 518.3 and 4905.1 and 10476.1 and 9551.2 and 522.3 and 521.1 and 515.1 or 4905.1 and 10476.2 and 515.2 and 521.1 and 10632.1 and 517.2 and 9551.3 and 522.3 or 10632.1 and 4905.1 and 10476.1 and 522.2 and 9551.3 and 517.2 and 521.1 and 515.1 or 10632.1 and 518.3 and 4905.1 and 10476.1 and 522.2 and 9551.3 and 515.2 and 521.1 or 10632.1 and 4905.1 and 516.1 and 522.2 and 9551.1 and 10476.2 and 515.2 and 521.1 or 10632.1 and 4905.1 and 10476.1 and 515.3 and 517.2 and 9551.2 and 522.3 and 521.1 or 10632.1 and 4905.1 and 10476.1 and 9551.3 and 515.2 and 522.5 and 521.1 and 518.1 or 518.3 and 4905.1 and 522.2 and 515.3 and 10476.2 and 521.1 and 10632.1 and 9551.3 or 10632.1 and 4905.1 and 10476.1 and 9551.3 and 515.2 and 522.5 and 521.1 and 516.2 or 10632.1 and 4905.1 and 10476.1 and 522.2 and 9551.1 and 518.2 and 521.1 and 515.1 or 10632.1 and 518.3 and 4905.1 and 10476.1 and 9551.1 and 515.3 and 522.5 and 521.1 or 4905.1 and 515.3 and 10476.2 and 521.1 and 516.2 and 10632.1 and 9551.2 and 522.4 or 10632.1 and 4905.1 and 10476.1 and 515.3 and 522.4 and 9551.2 and 521.1 and 516.2 or 10632.1 and 4905.1 and 516.1 and 522.2 and 10476.2 and 515.2 and 9551.2 and 521.1 or 4905.1 and 9551.1 and 10476.2 and 515.2 and 521.1 and 518.1 and 10632.1 and 522.3 or 10632.1 and 4905.1 and 10476.1 and 515.3 and 522.5 and 9551.2 and 521.1 and 518.1 or 4905.1 and 10476.2 and 522.1 and 521.1 and 518.1 and 515.1 and 10632.1 and 9551.3 or 10632.1 and 4905.1 and 10476.1 and 516.1 and 522.4 and 9551.2 and 521.1 and 515.1 or 10632.1 and 518.3 and 4905.1 and 10476.1 and 9551.3 and 515.2 and 522.4 and 521.1 or 10632.1 and 4905.1 and 10476.1 and 516.1 and 522.2 and 9551.1 and 521.1 and 515.1 or 518.3 and 4905.1 and 10476.2 and 521.1 and 515.1 and 10632.1 and 9551.2 and 522.3 or 10632.1 and 517.1 and 4905.1 and 10476.1 and 9551.3 and 522.5 and 521.1 and 515.1 or 10632.1 and 4905.1 and 10476.1 and 522.2 and 9551.1 and 515.3 and 521.1 and 518.1 or 517.1 and 4905.1 and 522.2 and 515.3 and 10476.2 and 521.1 and 10632.1 and 9551.2 or 4905.1 and 9551.1 and 10476.2 and 521.1 and 516.2 and 515.1 and 10632.1 and 522.3 or 4905.1 and 515.3 and 10476.2 and 522.1 and 521.1 and 516.2 and 10632.1 and 9551.3 or 10632.1 and 4905.1 and 516.1 and 10476.2 and 515.2 and 522.1 and 9551.2 and 521.1 or 10632.1 and 4905.1 and 516.1 and 9551.3 and 10476.2 and 515.2 and 522.5 and 521.1 or 517.1 and 4905.1 and 515.3 and 10476.2 and 521.1 and 10632.1 and 9551.3 and 522.4 or 10632.1 and 4905.1 and 10476.1 and 9551.1 and 515.2 and 522.5 and 521.1 and 518.1 or 10632.1 and 4905.1 and 10476.1 and 9551.2 and 518.2 and 522.3 and 521.1 and 515.1 or 517.1 and 4905.1 and 10476.2 and 521.1 and 515.1 and 10632.1 and 9551.2 and 522.4 or 10632.1 and 4905.1 and 10476.1 and 515.3 and 522.5 and 9551.2 and 518.2 and 521.1 or 4905.1 and 522.2 and 515.3 and 10476.2 and 521.1 and 10632.1 and 517.2 and 9551.2 or 10632.1 and 4905.1 and 516.1 and 9551.1 and 515.3 and 10476.2 and 522.3 and 521.1 or 4905.1 and 10476.2 and 515.2 and 521.1 and 10632.1 and 9551.3 and 522.5 and 518.2 or 518.3 and 4905.1 and 10476.2 and 521.1 and 515.1 and 10632.1 and 9551.3 and 522.3 or 10632.1 and 4905.1 and 10476.1 and 9551.1 and 515.3 and 522.3 and 521.1 and 516.2 or 518.3 and 4905.1 and 10476.2 and 522.1 and 521.1 and 515.1 and 10632.1 and 9551.2 or 10632.1 and 4905.1 and 10476.1 and 517.2 and 515.2 and 522.1 and 9551.2 and 521.1 or 4905.1 and 10476.2 and 521.1 and 515.1 and 10632.1 and 517.2 and 9551.3 and 522.3 or 10632.1 and 518.3 and 4905.1 and 10476.1 and 9551.1 and 522.3 and 521.1 and 515.1 or 10632.1 and 518.3 and 4905.1 and 10476.1 and 515.3 and 9551.2 and 522.3 and 521.1 or 10632.1 and 4905.1 and 516.1 and 9551.3 and 10476.2 and 515.2 and 522.4 and 521.1 or 10632.1 and 4905.1 and 10476.1 and 515.2 and 522.5 and 9551.2 and 518.2 and 521.1 or 4905.1 and 10476.2 and 521.1 and 518.1 and 515.1 and 10632.1 and 9551.2 and 522.3 or 10632.1 and 4905.1 and 516.1 and 10476.2 and 522.4 and 9551.2 and 521.1 and 515.1 or 10632.1 and 4905.1 and 10476.1 and 515.2 and 522.1 and 9551.2 and 521.1 and 518.1 or 4905.1 and 9551.1 and 515.3 and 10476.2 and 522.1 and 521.1 and 10632.1 and 518.2 or 10632.1 and 517.1 and 4905.1 and 10476.1 and 515.3 and 522.5 and 9551.2 and 521.1 or 10632.1 and 517.1 and 4905.1 and 10476.1 and 515.3 and 522.4 and 9551.2 and 521.1 or 4905.1 and 515.3 and 10476.2 and 522.1 and 521.1 and 10632.1 and 518.2 and 9551.2 or 10632.1 and 4905.1 and 516.1 and 9551.3 and 10476.2 and 522.1 and 521.1 and 515.1 or 10632.1 and 4905.1 and 10476.1 and 522.2 and 9551.1 and 515.3 and 521.1 and 516.2 or 10632.1 and 517.1 and 4905.1 and 10476.1 and 515.3 and 522.1 and 9551.2 and 521.1 or 10632.1 and 4905.1 and 10476.1 and 515.2 and 522.4 and 9551.2 and 518.2 and 521.1 or 10632.1 and 4905.1 and 10476.1 and 516.1 and 9551.1 and 515.3 and 522.5 and 521.1 or 4905.1 and 10476.2 and 515.2 and 521.1 and 516.2 and 10632.1 and 9551.3 and 522.4 or 10632.1 and 4905.1 and 10476.1 and 515.2 and 522.5 and 9551.2 and 521.1 and 516.2 or 10632.1 and 4905.1 and 10476.1 and 515.3 and 9551.3 and 517.2 and 522.5 and 521.1 or 518.3 and 4905.1 and 515.3 and 10476.2 and 522.1 and 521.1 and 10632.1 and 9551.2 or 517.1 and 4905.1 and 10476.2 and 515.2 and 521.1 and 10632.1 and 9551.3 and 522.3 or 10632.1 and 4905.1 and 516.1 and 515.3 and 10476.2 and 522.5 and 9551.2 and 521.1 or 10632.1 and 518.3 and 4905.1 and 10476.1 and 515.3 and 9551.3 and 522.1 and 521.1 or 4905.1 and 10476.2 and 515.2 and 521.1 and 10632.1 and 517.2 and 9551.3 and 522.4 or 10632.1 and 4905.1 and 10476.1 and 515.3 and 9551.3 and 522.1 and 521.1 and 518.1 or 4905.1 and 10476.2 and 515.2 and 522.1 and 521.1 and 518.1 and 10632.1 and 9551.2 or 10632.1 and 4905.1 and 10476.1 and 9551.3 and 517.2 and 522.4 and 521.1 and 515.1 or 10632.1 and 4905.1 and 10476.1 and 516.1 and 9551.1 and 522.4 and 521.1 and 515.1 or 517.1 and 4905.1 and 9551.1 and 10476.2 and 515.2 and 522.1 and 521.1 and 10632.1 or 10632.1 and 4905.1 and 516.1 and 9551.1 and 10476.2 and 522.1 and 521.1 and 515.1 or 4905.1 and 515.3 and 10476.2 and 521.1 and 518.1 and 10632.1 and 522.5 and 9551.2 or 10632.1 and 517.1 and 4905.1 and 10476.1 and 515.2 and 522.4 and 9551.2 and 521.1 or 4905.1 and 9551.1 and 10476.2 and 521.1 and 515.1 and 10632.1 and 518.2 and 522.3 or 10632.1 and 4905.1 and 516.1 and 9551.1 and 10476.2 and 515.2 and 522.1 and 521.1 or 4905.1 and 9551.1 and 515.3 and 10476.2 and 521.1 and 10632.1 and 522.5 and 518.2 or 4905.1 and 522.2 and 515.3 and 10476.2 and 521.1 and 516.2 and 10632.1 and 9551.3 or 10632.1 and 518.3 and 4905.1 and 10476.1 and 9551.3 and 522.1 and 521.1 and 515.1 or 10632.1 and 4905.1 and 10476.1 and 9551.3 and 515.2 and 522.4 and 521.1 and 516.2 or 4905.1 and 9551.1 and 515.3 and 10476.2 and 522.1 and 521.1 and 516.2 and 10632.1 or 10632.1 and 4905.1 and 10476.1 and 522.1 and 9551.2 and 521.1 and 518.1 and 515.1 or 4905.1 and 9551.1 and 10476.2 and 522.1 and 521.1 and 515.1 and 10632.1 and 517.2 or 10632.1 and 4905.1 and 10476.1 and 9551.3 and 522.1 and 521.1 and 518.1 and 515.1 or 10632.1 and 4905.1 and 10476.1 and 9551.1 and 515.2 and 518.2 and 522.3 and 521.1 or 10632.1 and 4905.1 and 516.1 and 9551.3 and 10476.2 and 522.4 and 521.1 and 515.1 or 10632.1 and 4905.1 and 10476.1 and 516.1 and 9551.3 and 515.2 and 522.1 and 521.1 or 10632.1 and 518.3 and 4905.1 and 10476.1 and 522.2 and 9551.1 and 515.3 and 521.1 or 10632.1 and 4905.1 and 10476.1 and 515.3 and 517.2 and 522.4 and 9551.2 and 521.1 or 10632.1 and 4905.1 and 10476.1 and 9551.1 and 515.2 and 522.3 and 521.1 and 516.2 or 4905.1 and 10476.2 and 515.2 and 521.1 and 10632.1 and 517.2 and 9551.3 and 522.5 or 10632.1 and 4905.1 and 516.1 and 522.2 and 9551.1 and 515.3 and 10476.2 and 521.1 or 4905.1 and 9551.1 and 515.3 and 10476.2 and 521.1 and 518.1 and 10632.1 and 522.4 or 10632.1 and 4905.1 and 516.1 and 10476.2 and 515.2 and 9551.2 and 522.3 and 521.1 or 10632.1 and 517.1 and 4905.1 and 10476.1 and 9551.1 and 522.1 and 521.1 and 515.1 or 10632.1 and 4905.1 and 10476.1 and 517.2 and 515.2 and 9551.2 and 522.3 and 521.1 or 10632.1 and 518.3 and 4905.1 and 10476.1 and 9551.3 and 515.2 and 522.1 and 521.1 or 4905.1 and 522.2 and 515.3 and 10476.2 and 521.1 and 518.1 and 10632.1 and 9551.3 or 10632.1 and 4905.1 and 10476.1 and 516.1 and 522.5 and 9551.2 and 521.1 and 515.1 or 10632.1 and 4905.1 and 10476.1 and 9551.1 and 515.3 and 517.2 and 522.5 and 521.1 or 10632.1 and 4905.1 and 10476.1 and 515.3 and 522.4 and 9551.2 and 518.2 and 521.1 or 10632.1 and 517.1 and 4905.1 and 10476.1 and 522.1 and 9551.2 and 521.1 and 515.1 or 10632.1 and 4905.1 and 10476.1 and 522.2 and 9551.3 and 515.2 and 521.1 and 516.2 or 4905.1 and 515.3 and 10476.2 and 522.1 and 521.1 and 10632.1 and 9551.3 and 518.2 or 10632.1 and 4905.1 and 10476.1 and 9551.1 and 515.3 and 522.1 and 521.1 and 518.1 or 517.1 and 4905.1 and 9551.1 and 10476.2 and 521.1 and 515.1 and 10632.1 and 522.3 or 517.1 and 4905.1 and 9551.1 and 515.3 and 10476.2 and 522.1 and 521.1 and 10632.1 or 517.1 and 4905.1 and 515.3 and 10476.2 and 521.1 and 10632.1 and 9551.3 and 522.3 or 10632.1 and 4905.1 and 10476.1 and 9551.1 and 522.1 and 521.1 and 516.2 and 515.1 or 518.3 and 4905.1 and 10476.2 and 521.1 and 515.1 and 10632.1 and 9551.3 and 522.4 or 10632.1 and 4905.1 and 10476.1 and 9551.1 and 522.3 and 521.1 and 516.2 and 515.1 or 10632.1 and 4905.1 and 516.1 and 10476.2 and 515.2 and 522.5 and 9551.2 and 521.1 or 10632.1 and 4905.1 and 10476.1 and 9551.3 and 515.2 and 522.4 and 521.1 and 518.1 or 10632.1 and 518.3 and 4905.1 and 10476.1 and 515.2 and 522.5 and 9551.2 and 521.1 or 517.1 and 4905.1 and 522.2 and 10476.2 and 515.2 and 521.1 and 10632.1 and 9551.2 or 4905.1 and 9551.1 and 10476.2 and 521.1 and 518.1 and 515.1 and 10632.1 and 522.4 or 10632.1 and 4905.1 and 10476.1 and 9551.3 and 515.2 and

(continued) 522.1 and 518.2 and 521.1 or 10632.1 and 517.1 and 4905.1 and 10476.1 and 9551.1 and 522.5 and 521.1 and 515.1 or 4905.1 and 522.2 and 9551.1 and 515.3 and 10476.2 and 521.1 and 10632.1 and 518.2 or 10632.1 and 4905.1 and 10476.1 and 9551.1 and 522.1 and 518.2 and 521.1 and 515.1 or 4905.1 and 9551.1 and 515.3 and 10476.2 and 521.1 and 518.1 and 10632.1 and 522.5 or 10632.1 and 4905.1 and 10476.1 and 516.1 and 9551.3 and 522.1 and 521.1 and 515.1 or 4905.1 and 9551.1 and 515.3 and 10476.2 and 521.1 and 516.2 and 10632.1 and 522.3 or 10632.1 and 518.3 and 4905.1 and 10476.1 and 9551.1 and 522.4 and 521.1 and 515.1 or 4905.1 and 10476.2 and 515.2 and 521.1 and 10632.1 and 517.2 and 9551.2 and 522.3 or 10632.1 and 517.1 and 4905.1 and 10476.1 and 522.2 and 515.3 and 9551.2 and 521.1 or 518.3 and 4905.1 and 9551.1 and 10476.2 and 515.2 and 521.1 and 10632.1 and 522.5 or 10632.1 and 517.1 and 4905.1 and 10476.1 and 522.4 and 9551.2 and 521.1 and 515.1 or 4905.1 and 10476.2 and 515.2 and 521.1 and 516.2 and 10632.1 and 9551.3 and 522.3 or 4905.1 and 522.2 and 10476.2 and 515.2 and 521.1 and 516.2 and 10632.1 and 9551.3 or 4905.1 and 9551.1 and 10476.2 and 515.2 and 521.1 and 518.1 and 10632.1 and 522.5 or 517.1 and 4905.1 and 10476.2 and 521.1 and 515.1 and 10632.1 and 9551.3 and 522.5 or 4905.1 and 10476.2 and 521.1 and 515.1 and 10632.1 and 522.5 and 518.2 and 9551.2 or 518.3 and 4905.1 and 10476.2 and 515.2 and 521.1 and 10632.1 and 9551.3 and 522.3 or 10632.1 and 518.3 and 4905.1 and 10476.1 and 9551.3 and 515.2 and 522.5 and 521.1 or 518.3 and 4905.1 and 515.3 and 10476.2 and 521.1 and 10632.1 and 522.5 and 9551.2 or 518.3 and 4905.1 and 515.3 and 10476.2 and 521.1 and 10632.1 and 9551.2 and 522.4 or 518.3 and 4905.1 and 9551.1 and 515.3 and 10476.2 and 521.1 and 10632.1 and 522.3 or 4905.1 and 9551.1 and 10476.2 and 521.1 and 516.2 and 515.1 and 10632.1 and 522.4 or 4905.1 and 10476.2 and 515.2 and 521.1 and 10632.1 and 522.5 and 518.2 and 9551.2 or 10632.1 and 4905.1 and 10476.1 and 9551.3 and 522.3 and 521.1 and 516.2 and 515.1 or 10632.1 and 4905.1 and 10476.1 and 516.1 and 522.2 and 515.2 and 9551.2 and 521.1 or 4905.1 and 10476.2 and 521.1 and 515.1 and 10632.1 and 518.2 and 9551.2 and 522.4 or 10632.1 and 4905.1 and 10476.1 and 515.3 and 9551.3 and 522.5 and 521.1 and 516.2 or 4905.1 and 515.3 and 10476.2 and 522.1 and 521.1 and 518.1 and 10632.1 and 9551.2 or 10632.1 and 4905.1 and 10476.1 and 9551.1 and 517.2 and 515.2 and 522.3 and 521.1 or 517.1 and 4905.1 and 10476.2 and 515.2 and 522.1 and 521.1 and 10632.1 and 9551.3 or 4905.1 and 9551.1 and 10476.2 and 515.2 and 522.1 and 521.1 and 516.2 and 10632.1 or 10632.1 and 4905.1 and 10476.1 and 515.2 and 522.4 and 9551.2 and 521.1 and 516.2 or 10632.1 and 4905.1 and 516.1 and 522.2 and 515.3 and 9551.3 and 10476.2 and 521.1 or 4905.1 and 515.3 and 10476.2 and 521.1 and 10632.1 and 9551.3 and 518.2 and 522.3 or 4905.1 and 10476.2 and 521.1 and 515.1 and 10632.1 and 9551.3 and 518.2 and 522.3 or 10632.1 and 4905.1 and 10476.1 and 516.1 and 9551.3 and 515.2 and 522.5 and 521.1 or 10632.1 and 4905.1 and 10476.1 and 522.2 and 515.2 and 9551.2 and 521.1 and 518.1 or 10632.1 and 4905.1 and 516.1 and 515.3 and 10476.2 and 522.1 and 9551.2 and 521.1 or 10632.1 and 4905.1 and 10476.1 and 522.5 and 9551.2 and 518.2 and 521.1 and 515.1 or 4905.1 and 10476.2 and 522.1 and 521.1 and 515.1 and 10632.1 and 517.2 and 9551.3 or 517.1 and 4905.1 and 9551.1 and 10476.2 and 521.1 and 515.1 and 10632.1 and 522.5 or 4905.1 and 522.2 and 9551.1 and 10476.2 and 521.1 and 515.1 and 10632.1 and 517.2 or 10632.1 and 4905.1 and 10476.1 and 522.2 and 9551.2 and 518.2 and 521.1 and 515.1 or 4905.1 and 10476.2 and 515.2 and 521.1 and 10632.1 and 9551.3 and 518.2 and 522.3 or 10632.1 and 4905.1 and 10476.1 and 9551.1 and 515.2 and 522.1 and 518.2 and 521.1 or 4905.1 and 515.3 and 10476.2 and 521.1 and 516.2 and 10632.1 and 9551.3 and 522.3 or 10632.1 and 517.1 and 4905.1 and 10476.1 and 9551.3 and 515.2 and 522.3 and 521.1 or 517.1 and 4905.1 and 9551.1 and 10476.2 and 515.2 and 521.1 and 10632.1 and 522.5 or 10632.1 and 4905.1 and 10476.1 and 522.5 and 9551.2 and 521.1 and 518.1 and 515.1 or 10632.1 and 4905.1 and 10476.1 and 9551.1 and 515.2 and 522.1 and 521.1 and 518.1 or 4905.1 and 9551.1 and 515.3 and 10476.2 and 521.1 and 10632.1 and 517.2 and 522.4 or 10632.1 and 4905.1 and 10476.1 and 9551.3 and 522.5 and 521.1 and 518.1 and 515.1 or 10632.1 and 4905.1 and 10476.1 and 9551.1 and 515.3 and 522.5 and 521.1 and 516.2 or 10632.1 and 4905.1 and 10476.1 and 522.2 and 9551.1 and 517.2 and 515.2 and 521.1 or 4905.1 and 515.3 and 10476.2 and 522.1 and 521.1 and 10632.1 and 517.2 and 9551.2 or 10632.1 and 4905.1 and 516.1 and 10476.2 and 9551.2 and 522.3 and 521.1 and 515.1 or 4905.1 and 515.3 and 10476.2 and 521.1 and 10632.1 and 522.5 and 518.2 and 9551.2 or 10632.1 and 4905.1 and 10476.1 and 516.1 and 9551.3 and 522.3 and 521.1 and 515.1 or 10632.1 and 4905.1 and 10476.1 and 9551.3 and 517.2 and 515.2 and 522.1 and 521.1 or 10632.1 and 4905.1 and 10476.1 and 515.2 and 522.1 and 9551.2 and 521.1 and 516.2 or 4905.1 and 10476.2 and 522.1 and 521.1 and 515.1 and 10632.1 and 518.2 and 9551.2 or 4905.1 and 522.2 and 515.3 and 10476.2 and 521.1 and 10632.1 and 9551.3 and 518.2 or 10632.1 and 4905.1 and 10476.1 and 9551.1 and 515.3 and 517.2 and 522.4 and 521.1 or 517.1 and 4905.1 and 9551.1 and 515.3 and 10476.2 and 521.1 and 10632.1 and 522.5 or 4905.1 and 9551.1 and 515.3 and 10476.2 and 521.1 and 10632.1 and 517.2 and 522.5 or 4905.1 and 9551.1 and 515.3 and 10476.2 and 521.1 and 10632.1 and 517.2 and 522.3 or 517.1 and 4905.1 and 522.2 and 9551.1 and 515.3 and 10476.2 and 521.1 and 10632.1 or 10632.1 and 4905.1 and 10476.1 and 9551.1 and 515.3 and 522.4 and 518.2 and 521.1 or 4905.1 and 9551.1 and 10476.2 and 521.1 and 518.1 and 515.1 and 10632.1 and 522.3 or 518.3 and 4905.1 and 9551.1 and 10476.2 and 515.2 and 521.1 and 10632.1 and 522.4 or 518.3 and 4905.1 and 515.3 and 10476.2 and 521.1 and 10632.1 and 9551.2 and 522.3 or 4905.1 and 9551.1 and 10476.2 and 521.1 and 516.2 and 515.1 and 10632.1 and 522.5 or 10632.1 and 4905.1 and 10476.1 and 516.1 and 515.2 and 522.1 and 9551.2 and 521.1 or 10632.1 and 4905.1 and 10476.1 and 517.2 and 515.2 and 522.5 and 9551.2 and 521.1 or 518.3 and 4905.1 and 10476.2 and 515.2 and 522.1 and 521.1 and 10632.1 and 9551.3 or 518.3 and 4905.1 and 10476.2 and 522.1 and 521.1 and 515.1 and 10632.1 and 9551.3 or 10632.1 and 4905.1 and 10476.1 and 9551.1 and 517.2 and 522.1 and 521.1 and 515.1 or 10632.1 and 517.1 and 4905.1 and 10476.1 and 9551.1 and 515.2 and 522.5 and 521.1 or 4905.1 and 10476.2 and 515.2 and 521.1 and 518.1 and 10632.1 and 9551.2 and 522.3 or 517.1 and 4905.1 and 9551.1 and 10476.2 and 521.1 and 515.1 and 10632.1 and 522.4 or 10632.1 and 4905.1 and 10476.1 and 515.3 and 9551.2 and 518.2 and 522.3 and 521.1 or 4905.1 and 522.2 and 10476.2 and 521.1 and 515.1 and 10632.1 and 9551.3 and 518.2 or 10632.1 and 518.3 and 4905.1 and 10476.1 and 515.2 and 522.4 and 9551.2 and 521.1 or 4905.1 and 9551.1 and 515.3 and 10476.2 and 521.1 and 10632.1 and 518.2 and 522.3 or 10632.1 and 517.1 and 4905.1 and 10476.1 and 522.2 and 9551.2 and 521.1 and 515.1 or 10632.1 and 4905.1 and 10476.1 and 522.2 and 9551.1 and 515.2 and 521.1 and 516.2 or 10632.1 and 4905.1 and 516.1 and 515.3 and 10476.2 and 9551.2 and 522.3 and 521.1 or 4905.1 and 10476.2 and 521.1 and 518.1 and 515.1 and 10632.1 and 9551.3 and 522.5 or 10632.1 and 4905.1 and 516.1 and 515.3 and 9551.3 and 10476.2 and 522.5 and 521.1 or 10632.1 and 4905.1 and 10476.1 and 522.2 and 515.3 and 9551.2 and 521.1 and 516.2 or 10632.1 and 518.3 and 4905.1 and 10476.1 and 522.5 and 9551.2 and 521.1 and 515.1 or 10632.1 and 518.3 and 4905.1 and 10476.1 and 515.2 and 9551.2 and 522.3 and 521.1 or 4905.1 and 515.3 and 10476.2 and 521.1 and 10632.1 and 517.2 and 9551.3 and 522.5 or 4905.1 and 515.3 and 10476.2 and 521.1 and 10632.1 and 517.2 and 9551.3 and 522.4 or 10632.1 and 517.1 and 4905.1 and 10476.1 and 9551.3 and 522.3 and 521.1 and 515.1 or 10632.1 and 4905.1 and 516.1 and 522.2 and 9551.1 and 10476.2 and 521.1 and 515.1 or 10632.1 and 4905.1 and 516.1 and 9551.3 and 10476.2 and 522.3 and 521.1 and 515.1 or 10632.1 and 517.1 and 4905.1 and 10476.1 and 515.2 and 9551.2 and 522.3 and 521.1 or 518.3 and 4905.1 and 10476.2 and 521.1 and 515.1 and 10632.1 and 522.5 and 9551.2 or 4905.1 and 515.3 and 10476.2 and 521.1 and 516.2 and 10632.1 and 9551.3 and 522.4 or 4905.1 and 515.3 and 10476.2 and 521.1 and 518.1 and 10632.1 and 9551.3 and 522.4 or 10632.1 and 4905.1 and 10476.1 and 9551.3 and 522.4 and 521.1 and 516.2 and 515.1 or 10632.1 and 4905.1 and 10476.1 and 9551.3 and 522.4 and 518.2 and 521.1 and 515.1 or 517.1 and 4905.1 and 10476.2 and 515.2 and 522.1 and 521.1 and 10632.1 and 9551.2 or 4905.1 and 9551.1 and 10476.2 and 515.2 and 521.1 and 10632.1 and 518.2 and 522.3 or 518.3 and 4905.1 and 522.2 and 9551.1 and 515.3 and 10476.2 and 521.1 and 10632.1 or 10632.1 and 4905.1 and 10476.1 and 9551.3 and 517.2 and 515.2 and 522.4 and 521.1 or 10632.1 and 4905.1 and 10476.1 and 522.2 and 515.3 and 9551.3 and 521.1 and 518.1 or 4905.1 and 522.2 and 515.3 and 10476.2 and 521.1 and 10632.1 and 518.2 and 9551.2 or 518.3 and 4905.1 and 9551.1 and 10476.2 and 521.1 and 515.1 and 10632.1 and 522.3 or 518.3 and 4905.1 and 9551.1 and 515.3 and 10476.2 and 522.1 and 521.1 and 10632.1 or 10632.1 and 4905.1 and 10476.1 and 516.1 and 9551.1 and 522.1 and 521.1 and 515.1 or 4905.1 and 10476.2 and 521.1 and 516.2 and 515.1 and 10632.1 and 9551.3 and 522.4 or 10632.1 and 4905.1 and 10476.1 and 515.3 and 522.5 and 9551.2 and 521.1 and 516.2 or 10632.1 and 517.1 and 4905.1 and 10476.1 and 9551.3 and 515.2 and 522.1 and 521.1 or 4905.1 and 515.3 and 10476.2 and 521.1 and 10632.1 and 9551.3 and 518.2 and 522.4 or 10632.1 and 4905.1 and 10476.1 and 515.3 and 517.2 and 522.5 and 9551.2 and 521.1 or 10632.1 and 518.3 and 4905.1 and 10476.1 and 9551.3 and 522.3 and 521.1 and 515.1 or 10632.1 and 4905.1 and 10476.1 and 9551.1 and 517.2 and 515.2 and 522.4 and 521.1 or 10632.1 and 4905.1 and 10476.1 and 516.1 and 9551.1 and 515.2 and 522.5 and 521.1 or 10632.1 and 4905.1 and 10476.1 and 517.2 and 9551.2 and 522.3 and 521.1 and 515.1 or 4905.1 and 10476.2 and 521.1 and 515.1 and 10632.1 and 517.2 and 9551.3 and 522.4 or 10632.1 and 518.3 and 4905.1 and 10476.1 and 9551.1 and 515.3 and 522.4 and 521.1 or 10632.1 and 4905.1 and 10476.1 and 9551.3 and 522.4 and 521.1 and 518.1 and 515.1 or 10632.1 and 4905.1 and 10476.1 and 9551.1 and 515.2 and 522.5 and 521.1 and 516.2 or 4905.1 and 522.2 and 9551.1 and 10476.2 and 515.2 and 521.1 and 516.2 and 10632.1 or 10632.1 and 4905.1 and 516.1 and 9551.1 and 515.3 and 10476.2 and 522.5 and 521.1 or 10632.1 and 4905.1 and 10476.1 and 515.2 and 522.4 and 9551.2 and 521.1 and 518.1 or 10632.1 and 4905.1 and 516.1 and 522.2 and 10476.2 and 9551.2 and 521.1 and 515.1 or 4905.1 and 515.3 and 10476.2 and 521.1 and 10632.1 and 517.2 and 9551.3 and 522.3 or 10632.1 and 518.3 and 4905.1 and 10476.1 and 515.3 and 522.1 and 9551.2 and 521.1 or 10632.1 and 4905.1 and 10476.1 and 516.1 and 522.2 and 9551.3 and 521.1 and 515.1 or 10632.1 and 4905.1 and 10476.1 and 522.4 and 9551.2 and 518.2 and 521.1 and 515.1 or 4905.1 and 515.3 and 10476.2 and 521.1 and 516.2 and 10632.1 and 9551.2 and 522.3 or 10632.1 and 517.1 and 4905.1 and 10476.1 and 515.3 and 9551.3 and 522.4 and 521.1 or 10632.1 and 4905.1 and 516.1 and 515.3 and 9551.3 and 10476.2 and 522.3 and 521.1 or 10632.1 and 4905.1 and 10476.1 and 515.2 and 9551.2 and 522.3 and 521.1 and 518.1 or 518.3 and 4905.1 and 10476.2 and 515.2 and 521.1 and 10632.1 and 522.5 and 9551.2 or 517.1 and 4905.1 and 10476.2 and 515.2 and 521.1 and 10632.1 and 9551.2 and 522.3 or 10632.1 and 4905.1 and 10476.1 and 515.3 and 9551.3 and 522.4 and 518.2 and 521.1 or 4905.1 and 9551.1 and 10476.2 and 521.1 and 515.1 and 10632.1 and 517.2 and 522.3 or 4905.1 and 10476.2 and 521.1 and 518.1 and 515.1 and 10632.1 and 522.5 and 9551.2 or 4905.1 and 522.2 and 10476.2 and 515.2 and 521.1 and 10632.1 and 9551.3 and 518.2 or 10632.1 and 4905.1 and 10476.1 and 9551.1 and 515.3 and 522.4 and 521.1 and 516.2 or 4905.1 and 10476.2 and 515.2 and 521.1 and 518.1 and 10632.1 and 9551.3 and 522.5 or 10632.1 and 4905.1 and 10476.1 and 9551.3 and 515.2 and 522.4 and 518.2 and 521.1 or 10632.1 and 4905.1 and 10476.1 and 522.2 and 515.3 and 9551.3 and 517.2 and 521.1 or 4905.1 and 10476.2 and 515.2 and 521.1 and 10632.1 and 518.2 and 9551.2 and 522.3 or 10632.1 and 4905.1 and 10476.1 and 9551.1 and 515.3 and 517.2 and 522.3 and 521.1 or 4905.1 and 522.2 and 10476.2 and 515.2 and 521.1 and 518.1 and 10632.1 and 9551.2 or 10632.1 and 4905.1 and 10476.1 and 9551.3 and 517.2 and 522.1 and 521.1 and 515.1 or 517.1 and 4905.1 and 9551.1 and 515.3 and 10476.2 and 521.1 and 10632.1 and 522.3 or 10632.1 and 4905.1 and 10476.1 and 9551.1 and 515.3 and 522.5 and 518.2 and 521.1 or 10632.1 and 4905.1 and 516.1 and 9551.1 and 10476.2 and 522.5 and 521.1 and 515.1 or 10632.1 and 4905.1 and 10476.1 and 515.3 and 9551.3 and 522.5 and 518.2 and 521.1 or 4905.1 and 515.3 and 10476.2 and 521.1 and 518.1 and 10632.1 and 9551.2 and 522.3 or 4905.1 and 9551.1 and 10476.2 and 522.1 and 521.1 and 515.1 and 10632.1 and 518.2 or 10632.1 and 517.1 and 4905.1 and 10476.1 and 9551.3 and 522.1 and 521.1 and 515.1 or 10632.1 and 517.1 and 4905.1 and 10476.1 and 9551.1 and 515.2 and 522.4 and 521.1 or 10632.1 and 4905.1 and 10476.1 and 522.2 and 515.3 and 9551.2 and 518.2 and 521.1 or 517.1 and 4905.1 and 9551.1 and 10476.2 and 515.2 and 521.1 and 10632.1 and 522.4 or 10632.1 and 4905.1 and 10476.1 and 516.1 and 515.2 and 522.4 and 9551.2 and 521.1 or 518.3 and 4905.1 and 522.2 and 10476.2 and 521.1 and 515.1 and 10632.1 and 9551.3 or 4905.1 and 522.2 and 9551.1 and 515.3 and 10476.2 and 521.1 and 10632.1 and 517.2 or 517.1 and 4905.1 and 515.3 and 10476.2 and 521.1 and 10632.1 and 522.5 and 9551.2 or 10632.1 and 4905.1 and 10476.1 and 9551.1 and 522.4 and 521.1 and 518.1 and 515.1 or 4905.1 and 9551.1 and 10476.2 and 515.2 and 521.1 and 10632.1 and 517.2 and 522.4 or 4905.1 and 515.3 and 10476.2 and 521.1 and 516.2 and 10632.1 and 9551.3 and 522.5 or 10632.1 and 4905.1 and 10476.1 and 9551.3 and 515.2 and 518.2 and 522.3 and 521.1 or 517.1 and 4905.1 and 522.2 and 10476.2 and 521.1 and 515.1 and 10632.1 and 9551.2 or 10632.1 and 4905.1 and 10476.1 and 9551.3 and 522.3 and 521.1 and 518.1 and 515.1 or 10632.1 and 4905.1 and 10476.1 and 9551.3 and 522.1 and 521.1 and 516.2 and 515.1 or 4905.1 and 10476.2 and 521.1 and 515.1 and 10632.1 and 9551.3 and 518.2 and 522.4 or 10632.1 and 516.1 and 4905.1 and 522.2 and 9551.3 and 10476.2 and 515.2 and 521.1 or 4905.1 and 522.2 and 10476.2 and 521.1 and 516.2 and 515.1 and 10632.1 and 9551.3 or 517.1 and 4905.1 and 522.2 and 10476.2 and 515.2 and 521.1 and 10632.1 and 9551.3 or 10632.1 and 4905.1 and 10476.1 and 516.1 and 515.3 and 9551.3 and 522.5 and 521.1 or 4905.1 and 515.3 and 10476.2 and 521.1 and 10632.1 and 9551.3 and 522.5 and 518.2 or 10632.1 and 517.1 and 4905.1 and 10476.1 and 522.2 and 9551.1 and 521.1 and 515.1 or 4905.1 and 9551.1 and 10476.2 and 515.2 and 521.1 and 516.2 and 10632.1 and 522.5 or 10632.1 and 4905.1 and 10476.1 and 516.1 and 9551.3 and 515.2 and 522.3 and 521.1 or 4905.1 and 522.2 and 9551.1 and 10476.2 and 515.2 and 521.1 and 518.1 and 10632.1 or 4905.1 and 10476.2 and 521.1 and 515.1 and 10632.1 and 9551.3 and 522.5 and 518.2 or 4905.1 and 10476.2 and 522.1 and 521.1 and 518.1 and 515.1 and 10632.1 and 9551.2 or 4905.1 and 10476.2 and 515.2 and 521.1 and 516.2 and 10632.1 and 522.5 and 9551.2 or 518.3 and 4905.1 and 10476.2 and 515.2 and 522.1 and 521.1 and 10632.1 and 9551.2 or 4905.1 and 522.2 and 9551.1 and 10476.2 and 515.2 and 521.1 and 10632.1 and 518.2 or 10632.1 and 4905.1 and 10476.1 and 522.2 and 9551.3 and 518.2 and 521.1 and 515.1 or 10632.1 and 4905.1 and 10476.1 and 9551.1 and 522.3 and 521.1 and 518.1 and 515.1 or 10632.1 and 4905.1 and 10476.1 and 9551.3 and 517.2 and 515.2 and 522.5 and 521.1 or 518.3 and 4905.1 and 10476.2 and 521.1 and 515.1 and 10632.1 and 9551.2 and 522.4 or 10632.1 and 4905.1 and 10476.1 and 9551.1 and 515.2 and 522.4 and 521.1 and 516.2 or 517.1 and 4905.1 and 522.2 and 515.3 and 10476.2 and 521.1 and 10632.1 and 9551.3 or 4905.1 and 10476.2 and 515.2 and 522.1 and 521.1 and 10632.1 and 517.2 and 9551.2 or 10632.1 and 4905.1 and 10476.1 and 522.2 and 9551.1 and 515.3 and 518.2 and 521.1 or 4905.1 and 10476.2 and 521.1 and 518.1 and 515.1 and 10632.1 and 9551.3 and 522.3 or 517.1 and 4905.1 and 10476.2 and 515.2 and 521.1 and 10632.1 and 522.5 and 9551.2 or 518.3 and 4905.1 and 9551.1 and 10476.2 and 521.1 and 515.1 and 10632.1 and 522.4 or 4905.1 and 9551.1 and 10476.2 and 515.2 and 521.1 and 10632.1 and 522.5 and 518.2 or 4905.1 and 9551.1 and 515.3 and 10476.2 and 521.1 and 10632.1 and 518.2 and 522.4 or 10632.1 and 517.1 and 4905.1 and 10476.1 and 522.2 and 515.3 and 9551.3 and 521.1 or 4905.1 and 9551.1 and 10476.2 and 515.2 and 521.1 and 516.2 and 10632.1 and 522.3 or 10632.1 and 518.3 and 4905.1 and 10476.1 and 515.2 and 522.1 and 9551.2 and 521.1 or 10632.1 and 4905.1 and 10476.1 and 522.2 and 517.2 and 9551.2 and 521.1 and 515.1 or 10632.1 and 518.3 and 4905.1 and 10476.1 and 515.3 and 9551.3 and 522.5 and 521.1 or 4905.1 and 9551.1 and 10476.2 and 515.2 and 521.1 and 10632.1 and 517.2 and 522.5 or 10632.1 and 4905.1 and 10476.1 and 515.3 and 9551.3 and 522.3 and 521.1 and 516.2 or 4905.1 and 9551.1 and 515.3 and 10476.2 and 521.1 and 516.2 and 10632.1 and 522.5 or 10632.1 and 4905.1 and 10476.1 and 516.1 and 9551.1 and 515.2 and 522.4 and 521.1 or 10632.1 and 518.3 and 4905.1 and 10476.1 and 522.2 and 515.3 and 9551.3 and 521.1 or 10632.1 and 4905.1 and 10476.1 and 515.3 and 9551.3 and 522.3 and 521.1 and 518.1 or 10632.1 and 4905.1 and 516.1 and 9551.1 and 10476.2 and 515.2 and 522.4 and 521.1 or 4905.1 and 522.2 and 515.3 and 10476.2 and 521.1 and 10632.1 and 517.2 and 9551.3 or 10632.1 and 4905.1 and 10476.1 and 516.1 and 9551.1 and 515.3 and 522.4 and 521.1 or 10632.1 and 518.3 and 4905.1 and 10476.1 and 9551.1 and 522.5 and 521.1 and 515.1 or 10632.1 and 518.3 and 4905.1 and 10476.1 and 522.2 and 9551.3 and 521.1 and 515.1 or 10632.1 and 4905.1 and 10476.1 and 9551.1 and 515.2 and 522.3 and 521.1 and 518.1 or 10632.1 and 4905.1 and 10476.1 and 9551.1 and 517.2 and 522.3 and 521.1 and 515.1 or 518.3 and 4905.1 and 9551.1 and 515.3 and 10476.2 and 521.1 and 10632.1 and 522.4 or 10632.1 and 4905.1 and 10476.1 and 522.4 and 9551.2 and 521.1 and 516.2 and 515.1 or 10632.1 and 4905.1 and 10476.1 and 516.1 and 515.3 and 9551.3 and 522.1 and 521.1 or 10632.1 and 4905.1 and 10476.1 and 515.3 and 522.1 and 9551.2 and 518.2 and 521.1 or 4905.1 and 10476.2 and 522.1 and 521.1 and 516.2 and 515.1 and 10632.1 and 9551.3 or 10632.1 and 4905.1 and 10476.1 and 522.2 and 9551.3 and 517.2 and 515.2 and 521.1 or 10632.1 and 4905.1 and 10476.1 and 516.1 and 515.3 and 9551.3 and 522.3 and 521.1 or 10632.1 and 4905.1 and 10476.1 and 9551.1 and 522.5 and 518.2 and 521.1 and 515.1 or 4905.1 and 10476.2 and 515.2 and 521.1 and 518.1 and 10632.1 and 9551.3 and 522.4 or 10632.1 and 517.1 and 4905.1 and 10476.1 and 9551.1 and 515.2 and 522.3 and 521.1 or 10632.1 and 4905.1 and 10476.1 and 9551.3 and 515.2 and 522.3 and 521.1 and 516.2 or 10632.1 and 517.1 and 4905.1 and 10476.1 and 9551.2 and 522.3 and 521.1 and 515.1 or 4905.1 and 9551.1 and 515.3 and 10476.2 and 522.1 and 521.1 and 10632.1 and 517.2 or 10632.1 and 517.1 and 4905.1 and 10476.1 and 9551.1 and 515.3 and 522.1 and 521.1 or 10632.1 and 518.3 and 4905.1 and 10476.1 and 9551.1 and 515.2 and 522.5 and 521.1 or 4905.1 and 9551.1 and 10476.2 and 521.1 and 515.1 and 10632.1 and 517.2 and 522.4